HrcA - Desulfuromonadales
Desulfuromonadales, RegPrecise 3

Biological process: Heat shock response
Effector: Heat shock
Regulator family: HrcA
Regulator type: Transcription factor
Regulation mode: repressor
Genomes: Geobacter uraniumreducens Rf4 (7 genes); Geobacter sulfurreducens PCA (7 genes); Geobacter metallireducens GS-15 (7 genes); Desulfuromonas acetoxidans DSM 684 (7 genes); Geobacter sp. FRC-32 (7 genes); Pelobacter carbinolicus str. DSM 2380 (7 genes); Pelobacter propionicus DSM 2379 (8 genes); Geobacter lovleyi SZ (8 genes); Geobacter sp. M21 (7 genes)
Most common sites: TTAGCACTCGGCAGCTTGGAGTGCTAA, TTAGCACTCTTAACTTGAGAGTGCCAA, TTAGCACTCGAATTCCTTGAGTGCTAA, TTAGCACTCACGTCCCTTGAGTGCTAA, TTAGCACTCAGACGTACCGAGTGCTAA, TTAGCACTCAGTCGTATCGAGTGCTAA

Regulated gene orthologs, most conserved first:
- groS (Heat shock protein 60 family co-chaperone GroES): 9 of 9 genomes (Gura_4306, GSU3339, Gmet_0028, Dace_1149, Geob_0399, Pcar_2771, Ppro_2803, Glov_2928, GM21_0232)
- groL (Heat shock protein 60 family chaperone GroEL): 9 of 9 genomes (Gura_4307, GSU3340, Gmet_0029, Dace_1148, Geob_0398, Pcar_2770, Ppro_2802, Glov_2929, GM21_0233)
- rpoH (Heat shock response RNA polymerase sigma factor RpoH (Sigma 32)): 9 of 9 genomes (Gura_3950, GSU0655, Gmet_2854, Dace_1569, Geob_0795, Pcar_2382, Ppro_0664, Glov_0181, GM21_0586)
- hrcA (Heat shock response transcriptional regulator HrcA, HrcA family): 9 of 9 genomes (Gura_0209, GSU0031, Gmet_3534, Dace_0267, Geob_1105, Pcar_0109, Ppro_1406, Glov_2831, GM21_3576)
- grpE (Heat shock protein GrpE): 9 of 9 genomes (Gura_0210, GSU0032, Gmet_3533, Dace_0266, Geob_1106, Pcar_0108, Ppro_1405, Glov_2830, GM21_3575)
- dnaK (Chaperone protein DnaK): 9 of 9 genomes (Gura_0211, GSU0033, Gmet_3532, Dace_0265, Geob_1107, Pcar_0107, Ppro_1404, Glov_2829, GM21_3574)
- dnaJ (Chaperone protein DnaJ): 9 of 9 genomes (Gura_0212, GSU0034, Gmet_3531, Dace_0264, Geob_1108, Pcar_0106, Ppro_1403, Glov_2828, GM21_3573)
